L-leucine biosynthesis in Escherichia coli (strain K12)

Class: Amino-acid biosynthesis

Sub-pathway: L-leucine from 3-methyl-2-oxobutanoate
Step 1 of 4: 2-isopropylmalate synthase, gene leuA (b0074), UniProt P09151, EC 2.3.3.13
  3-methyl-2-oxobutanoate + acetyl-CoA + H2O = (2S)-2-isopropylmalate + CoA + H(+) [RHEA:21524]
  Cofactors: Mn(2+)
  Location: Cytoplasm
  Evidence for the pathway: by sequence model
Step 2 of 4: 3-isopropylmalate dehydratase large subunit, gene leuC (b0072), UniProt P0A6A6, EC 4.2.1.33
  (2R,3S)-3-isopropylmalate = (2S)-2-isopropylmalate [RHEA:32287]
  Cofactors: [4Fe-4S] cluster
  Function: Catalyzes the isomerization between 2-isopropylmalate and 3-isopropylmalate, via the formation of 2-isopropylmaleate.
  Evidence for the pathway: by sequence model
Step 2 of 4: 3-isopropylmalate dehydratase small subunit, gene leuD (b0071), UniProt P30126, EC 4.2.1.33
  (2R,3S)-3-isopropylmalate = (2S)-2-isopropylmalate [RHEA:32287]
Step 3 of 4: 3-isopropylmalate dehydrogenase, gene leuB (b0073), UniProt P30125, EC 1.1.1.85
  (2R,3S)-3-isopropylmalate + NAD(+) = 4-methyl-2-oxopentanoate + CO2 + NADH [RHEA:32271] PMID:9003442
  Cofactors: Mg(2+), Mn(2+)
  Regulation: Requires K(+) ions for optimum activity.
  Location: Cytoplasm
  Function: Catalyzes the oxidation of 3-carboxy-2-hydroxy-4-methylpentanoate (3-isopropylmalate) to 3-carboxy-4-methyl-2-oxopentanoate. The product decarboxylates to 4-methyl-2 oxopentanoate.
  Evidence for the pathway: curator inference (PMID:9003442)
Step 4 of 4: Branched-chain-amino-acid aminotransferase, gene ilvE (b3770), UniProt P0AB80, EC 2.6.1.42
  L-leucine + 2-oxoglutarate = 4-methyl-2-oxopentanoate + L-glutamate [RHEA:18321]
  L-isoleucine + 2-oxoglutarate = (S)-3-methyl-2-oxopentanoate + L-glutamate [RHEA:24801]
  L-valine + 2-oxoglutarate = 3-methyl-2-oxobutanoate + L-glutamate [RHEA:24813]
  Cofactors: pyridoxal 5'-phosphate
  Function: Acts on leucine, isoleucine and valine.
